Organism: Rattus norvegicus
Source: CORUM 5.0

Subunits:
Dpysl2
Klc1
Tuba1a
Tuba1b

Complex: Tubulin-Crmp2-Klc1 complex